iNRG857_1313: Transport, Outer Membrane Porin (part 2 of 2)
Organism: Escherichia coli O83:H1 str. NRG 857C
271 reactions and 6 genes.

- Glycolate [extracellular space] <=> Glycolate [periplasm]. Glycolate transport via diffusion (extracellular to periplasm), encoded by NRG857_01310 or NRG857_04245 or NRG857_06915 or NRG857_11240.
- Glycine betaine [extracellular space] <=> Glycine betaine [periplasm]. Glycine betaine transport via diffusion (extracellular to periplasm), encoded by NRG857_01310 or NRG857_04245 or NRG857_06915 or NRG857_11240.
- Glycerol [extracellular space] <=> Glycerol [periplasm]. Glycerol transport via diffusion (extracellular to periplasm), encoded by NRG857_01310 or NRG857_04245 or NRG857_06915 or NRG857_11240.
- Guanosine [extracellular space] <=> Guanosine [periplasm]. Guanosine transport via diffusion (extracellular to periplasm), encoded by NRG857_01310 or NRG857_04245 or NRG857_06915 or NRG857_11240.
- Oxidized glutathione [extracellular space] <=> Oxidized glutathione [periplasm]. Glutathione (ox) transport via diffusion (extracellular to periplasm), encoded by NRG857_01310 or NRG857_04245 or NRG857_06915 or NRG857_11240.
- Glycine [extracellular space] <=> Glycine [periplasm]. Glycine transport via diffusion (extracellular to periplasm), encoded by NRG857_01310 or NRG857_04245 or NRG857_06915 or NRG857_11240.
- Reduced glutathione [extracellular space] <=> Reduced glutathione [periplasm]. Glutathione transport via diffusion (extracellular to periplasm), encoded by NRG857_01310 or NRG857_04245 or NRG857_06915 or NRG857_11240.
- GMP [extracellular space] <=> GMP [periplasm]. GMP transport via diffusion (extracellular to periplasm), encoded by NRG857_06915 or NRG857_11240 or NRG857_01310 or NRG857_04245.
- GTP [extracellular space] <=> GTP [periplasm]. GTP transport via diffusion (extracellular to periplasm), encoded by NRG857_01310 or NRG857_04245 or NRG857_06915 or NRG857_11240.
- Hydrogen peroxide [extracellular space] <=> Hydrogen peroxide [periplasm]. Hydrogen peroxide transport via diffusion (external), encoded by NRG857_01310 or NRG857_04245 or NRG857_06915 or NRG857_11240.
- H2O [extracellular space] <=> H2O [periplasm]. H2O transport via diffusion (extracellular to periplasm), encoded by NRG857_04350 or NRG857_11240 or NRG857_01310 or NRG857_06770 or NRG857_06915 or NRG857_04245 (can also be spontaneous).
- Hydrogen sulfide [extracellular space] <=> Hydrogen sulfide [periplasm]. H2s transport via diffusion (extracellular to periplasm), encoded by NRG857_01310 or NRG857_04245 or NRG857_06915 or NRG857_11240.
- Hydrogen [extracellular space] <=> Hydrogen [periplasm]. Hydrogen transport via diffusion (extracellular to periplasm), encoded by NRG857_01310 or NRG857_04245 or NRG857_06915 or NRG857_11240.
- Mercury charged 2 [extracellular space] <=> Mercury charged 2 [periplasm]. Mercury (Hg+2) transport via diffusion (extracellular to periplasm), encoded by NRG857_01310 or NRG857_04245 or NRG857_06915 or NRG857_11240.
- Fe2+ [extracellular space] <=> Fe2+ [periplasm]. Iron (II) transport via diffusion (extracellular to periplasm), encoded by NRG857_01310 or NRG857_04245 or NRG857_06915 or NRG857_11240.
- 3-hydroxycinnamic acid [extracellular space] <=> 3-hydroxycinnamic acid [periplasm]. 3-hydroxycinnamic acid transport via diffusion (extracellular to periplasm), encoded by NRG857_01310 or NRG857_04245 or NRG857_06915 or NRG857_11240.
- L-Histidine [extracellular space] <=> L-Histidine [periplasm]. L-histidine transport via diffusion (extracellular to periplasm), encoded by NRG857_01310 or NRG857_04245 or NRG857_06915 or NRG857_11240.
- L-Homoserine [extracellular space] <=> L-Homoserine [periplasm]. L-homoserine transport via diffusion (extracellular to periplasm), encoded by NRG857_01310 or NRG857_04245 or NRG857_06915 or NRG857_11240.
- 3-(3-hydroxy-phenyl)propionate [extracellular space] <=> 3-(3-hydroxy-phenyl)propionate [periplasm]. 3-(3-hydroxyphenyl)propionate transport via diffusion (extracellular to periplasm), encoded by NRG857_04245 or NRG857_06915 or NRG857_11240 or NRG857_01310.
- Hexanoate (n-C6:0) [extracellular space] <=> Hexanoate (n-C6:0) [periplasm]. Hexanoate transport via diffusion (extracellular to periplasm), encoded by NRG857_11240 or NRG857_01310 or NRG857_04245 or NRG857_06915.
- L-Idonate [extracellular space] <=> L-Idonate [periplasm]. L-idonate transport via diffusion (extracellular to periplasm), encoded by NRG857_01310 or NRG857_04245 or NRG857_06915 or NRG857_11240.
- Hypoxanthine [extracellular space] <=> Hypoxanthine [periplasm]. Hypoxanthine transport via diffusion (extracellular to periplasm), encoded by NRG857_01310 or NRG857_04245 or NRG857_06915 or NRG857_11240.
- L-Isoleucine [extracellular space] <=> L-Isoleucine [periplasm]. L-isoleucine transport via diffusion (extracellular to periplasm), encoded by NRG857_01310 or NRG857_04245 or NRG857_06915 or NRG857_11240.
- H+ [extracellular space] <=> H+ [periplasm]. Proton transport via diffusion (extracellular to periplasm), encoded by NRG857_04245 or NRG857_06915 or NRG857_11240 or NRG857_01310.
- IMP [extracellular space] <=> IMP [periplasm]. IMP transport via diffusion (extracellular to periplasm), encoded by NRG857_01310 or NRG857_04245 or NRG857_06915 or NRG857_11240.
- Indole [extracellular space] <=> Indole [periplasm]. Indole transport via diffusion (extracellular to periplasm), encoded by NRG857_01310 or NRG857_04245 or NRG857_06915 or NRG857_11240.
- Myo-Inositol [extracellular space] <=> Myo-Inositol [periplasm]. Inositol transport via diffusion (extracellular to periplasm), encoded by NRG857_01310 or NRG857_04245 or NRG857_06915 or NRG857_11240.
- L-Lactate [extracellular space] <=> L-Lactate [periplasm]. L-lactate transport via diffusion (extracellular to periplasm), encoded by NRG857_04245 or NRG857_06915 or NRG857_11240 or NRG857_01310.
- L-alanine-D-glutamate [extracellular space] <=> L-alanine-D-glutamate [periplasm]. L-alanyl-D-glutamate transport via diffusion (extracellular to periplasm), encoded by NRG857_11240 or NRG857_06915 or NRG857_01310 or NRG857_04245.
- L-alanine-L-glutamate [extracellular space] <=> L-alanine-L-glutamate [periplasm]. L-alanyl-L-glutamate transport via diffusion (extracellular to periplasm), encoded by NRG857_11240 or NRG857_06915 or NRG857_01310 or NRG857_04245.
- Isethionic acid [extracellular space] <=> Isethionic acid [periplasm]. Isethionate transport via diffusion (extracellular to periplasm), encoded by NRG857_01310 or NRG857_04245 or NRG857_06915 or NRG857_11240.
- Lactose [extracellular space] <=> Lactose [periplasm]. Lactose transport via diffusion (extracellular to periplasm), encoded by NRG857_01310 or NRG857_04245 or NRG857_06915 or NRG857_11240.
- Potassium [extracellular space] <=> Potassium [periplasm]. Potassium transport via diffusion (extracellular to periplasm), encoded by NRG857_01310 or NRG857_04245 or NRG857_06915 or NRG857_11240.
- L-Leucine [extracellular space] <=> L-Leucine [periplasm]. L-leucine transport via diffusion (extracellular to periplasm), encoded by NRG857_01310 or NRG857_04245 or NRG857_06915 or NRG857_11240.
- D-Malate [extracellular space] <=> D-Malate [periplasm]. D-Malate transport via diffusion (extracellular to periplasm), encoded by NRG857_11240 or NRG857_06915 or NRG857_01310 or NRG857_04245.
- Lipoate [extracellular space] <=> Lipoate [periplasm]. Lipoate transport via diffusion (extracellular to periplasm), encoded by NRG857_06915 or NRG857_11240 or NRG857_04245 or NRG857_01310.
- L-Malate [extracellular space] <=> L-Malate [periplasm]. Malate transport via diffusion (extracellular to periplasm), encoded by NRG857_01310 or NRG857_04245 or NRG857_06915 or NRG857_11240.
- D-Mannose 6-phosphate [extracellular space] <=> D-Mannose 6-phosphate [periplasm]. Mannose 6-phosphate transport via diffusion (extracellular to periplasm), encoded by NRG857_01310 or NRG857_04245 or NRG857_06915 or NRG857_11240.
- 2(alpha-D-Mannosyl)-D-glycerate [extracellular space] <=> 2(alpha-D-Mannosyl)-D-glycerate [periplasm]. 2-O-alpha-mannosyl-D-glycerate transport via diffusion (extracellular to periplasm), encoded by NRG857_01310 or NRG857_04245 or NRG857_06915 or NRG857_11240.
- D-Mannose [extracellular space] <=> D-Mannose [periplasm]. D-mannose transport via diffusion (extracellular to periplasm), encoded by NRG857_01310 or NRG857_04245 or NRG857_06915 or NRG857_11240.
- Melibiose [extracellular space] <=> Melibiose [periplasm]. Melibiose transport via diffusion (extracellular to periplasm), encoded by NRG857_01310 or NRG857_04245 or NRG857_06915 or NRG857_11240.
- Methanol [extracellular space] <=> Methanol [periplasm]. Methanol transport via diffusion (extracellular to periplasm), encoded by NRG857_06915 or NRG857_04245 or NRG857_11240 or NRG857_01310.
- D-Methionine [extracellular space] <=> D-Methionine [periplasm]. D-methionine transport via diffusion (extracellular to periplasm), encoded by NRG857_01310 or NRG857_04245 or NRG857_06915 or NRG857_11240.
- L-Methionine Sulfoxide [extracellular space] <=> L-Methionine Sulfoxide [periplasm]. L-methionine S-oxide diffusion (extracellular), encoded by NRG857_01310 or NRG857_04245 or NRG857_06915 or NRG857_11240.
- L-methionine-R-sulfoxide [extracellular space] <=> L-methionine-R-sulfoxide [periplasm]. L-methionine R-oxide diffusion (extracellular), encoded by NRG857_01310 or NRG857_04245 or NRG857_06915 or NRG857_11240.
- L-Methionine [extracellular space] <=> L-Methionine [periplasm]. L-methionine transport via diffusion (extracellular to periplasm), encoded by NRG857_01310 or NRG857_04245 or NRG857_06915 or NRG857_11240.
- Magnesium [extracellular space] <=> Magnesium [periplasm]. Magnesium (Mg+2) transport via diffusion (extracellular to periplasm), encoded by NRG857_01310 or NRG857_04245 or NRG857_06915 or NRG857_11240.
- Minocycline [extracellular space] <=> Minocycline [periplasm]. Minocycline transport via diffusion (extracellular to periplasm), encoded by NRG857_06915 or NRG857_11240 or NRG857_04245 or NRG857_01310.
- S-Methyl-L-methionine [extracellular space] <=> S-Methyl-L-methionine [periplasm]. S-methyl-L-methionine transport via diffusion (extracellular to periplasm), encoded by NRG857_01310 or NRG857_04245 or NRG857_06915 or NRG857_11240.
- D-Mannitol [extracellular space] <=> D-Mannitol [periplasm]. Mannitol transport via diffusion (extracellular to periplasm), encoded by NRG857_01310 or NRG857_04245 or NRG857_06915 or NRG857_11240.
- Manganese [extracellular space] <=> Manganese [periplasm]. Manganese (Mn+2) transport via diffusion (extracellular to periplasm), encoded by NRG857_01310 or NRG857_04245 or NRG857_06915 or NRG857_11240.
- Molybdate [extracellular space] <=> Molybdate [periplasm]. Molybdate transport via diffusion (extracellular to periplasm), encoded by NRG857_01310 or NRG857_04245 or NRG857_06915 or NRG857_11240.
- Methanesulfonate [extracellular space] <=> Methanesulfonate [periplasm]. Methanesulfonate transport via diffusion (extracellular to periplasm), encoded by NRG857_01310 or NRG857_04245 or NRG857_06915 or NRG857_11240.
- Nitrous oxide [extracellular space] <=> Nitrous oxide [periplasm]. Nitrious oxide transport via diffusion (extracellular to periplasm), encoded by NRG857_01310 or NRG857_04245 or NRG857_06915 or NRG857_11240.
- Nicotinate [extracellular space] <=> Nicotinate [periplasm]. Nicotinic acid transport via diffusion (extracellular to periplasm), encoded by NRG857_01310 or NRG857_04245 or NRG857_06915 or NRG857_11240.
- Sodium [extracellular space] <=> Sodium [periplasm]. Sodium transport via diffusion (extracellular to periplasm), encoded by NRG857_01310 or NRG857_04245 or NRG857_06915 or NRG857_11240.
- Ammonium [extracellular space] <=> Ammonium [periplasm]. Ammonia transport via diffusion (extracellular to periplasm), encoded by NRG857_01310 or NRG857_04245 or NRG857_06915 or NRG857_11240.
- Nitrate [extracellular space] <=> Nitrate [periplasm]. Nitrate transport via diffusion (extracellular to periplasm), encoded by NRG857_06915 or NRG857_01310 or NRG857_04245 or NRG857_11240.
- Nickel [extracellular space] <=> Nickel [periplasm]. Nickel transport via diffusion (extracellular to periplasm), encoded by NRG857_01310 or NRG857_04245 or NRG857_06915 or NRG857_11240.
- Nitric oxide [extracellular space] <=> Nitric oxide [periplasm]. Nitric oxide transport via diffusion (extracellular to periplasm), encoded by NRG857_01310 or NRG857_04245 or NRG857_06915 or NRG857_11240.
- NMN [extracellular space] <=> NMN [periplasm]. NMN transport via diffusion (extracellular to periplasm), encoded by NRG857_01310 or NRG857_04245 or NRG857_06915 or NRG857_11240.
- Nitrite [extracellular space] <=> Nitrite [periplasm]. Nitrite transport via diffusion (extracellular to periplasm), encoded by NRG857_01310 or NRG857_04245 or NRG857_06915 or NRG857_11240.
- Superoxide anion [extracellular space] <=> Superoxide anion [periplasm]. Superoxide anion transport via diffusion (extracellular to periplasm), encoded by NRG857_06915 or NRG857_11240 or NRG857_01310 or NRG857_04245.
- O2 [extracellular space] <=> O2 [periplasm]. Oxygen transport via diffusion (extracellular to periplasm), encoded by NRG857_01310 or NRG857_04245 or NRG857_06915 or NRG857_11240.
- Octanoate (n-C8:0) [extracellular space] <=> Octanoate (n-C8:0) [periplasm]. Octanoate transport via diffusion (extracellular to periplasm), encoded by NRG857_01310 or NRG857_04245 or NRG857_06915 or NRG857_11240.
- Ornithine [extracellular space] <=> Ornithine [periplasm]. Ornithine transport via diffusion (extracellular to periplasm), encoded by NRG857_01310 or NRG857_04245 or NRG857_06915 or NRG857_11240.
- Orotate [extracellular space] <=> Orotate [periplasm]. Orotate transport via diffusion (extracellular to periplasm), encoded by NRG857_11240 or NRG857_06915 or NRG857_04245 or NRG857_01310.
- Phenylacetaldehyde [extracellular space] <=> Phenylacetaldehyde [periplasm]. Phenethylacetaldehyde transport via diffusion (extracellular to periplasm), encoded by NRG857_01310 or NRG857_04245 or NRG857_06915 or NRG857_11240.
- Phenethylamine [extracellular space] <=> Phenethylamine [periplasm]. Phenethylamine transport via diffusion (extracellular to periplasm), encoded by NRG857_01310 or NRG857_04245 or NRG857_06915 or NRG857_11240.
- L-Phenylalanine [extracellular space] <=> L-Phenylalanine [periplasm]. L-phenylalanine transport via diffusion (extracellular to periplasm), encoded by NRG857_01310 or NRG857_04245 or NRG857_06915 or NRG857_11240.
- Phosphate [extracellular space] <=> Phosphate [periplasm]. Phosphate transport via diffusion (extracellular to periplasm), encoded by NRG857_01310 or NRG857_04245 or NRG857_06915 or NRG857_11240.
- L-Lysine [extracellular space] <=> L-Lysine [periplasm]. L-lysine transport via diffusion (extracellular to periplasm), encoded by NRG857_01310 or NRG857_04245 or NRG857_06915 or NRG857_11240.
- Phosphonate [extracellular space] <=> Phosphonate [periplasm]. Phosphonate transport via diffusion (extracellular to periplasm), encoded by NRG857_01310 or NRG857_04245 or NRG857_06915 or NRG857_11240.
- (R)-Pantothenate [extracellular space] <=> (R)-Pantothenate [periplasm]. Pantothenate transport via diffusion (extracellular to periplasm), encoded by NRG857_01310 or NRG857_04245 or NRG857_06915 or NRG857_11240.
- L-Prolinylglycine [extracellular space] <=> L-Prolinylglycine [periplasm]. L-Prolinylglycine transport via diffusion (extracellular to periplasm), encoded by NRG857_01310 or NRG857_04245 or NRG857_06915 or NRG857_11240.
- Propanal [extracellular space] <=> Propanal [periplasm]. Propanal transport via diffusion (extracellular to periplasm), encoded by NRG857_01310 or NRG857_04245 or NRG857_06915 or NRG857_11240.
- L-Lyxose [extracellular space] <=> L-Lyxose [periplasm]. L-Lyxose transport via diffusion (extracellular to periplasm), encoded by NRG857_01310 or NRG857_04245 or NRG857_06915 or NRG857_11240.
- Propionate (n-C3:0) [extracellular space] <=> Propionate (n-C3:0) [periplasm]. Propionate transport via diffusion, encoded by NRG857_06915 or NRG857_04245 or NRG857_11240 or NRG857_01310.
- L-Proline [extracellular space] <=> L-Proline [periplasm]. L-proline transport via diffusion (extracellular to periplasm), encoded by NRG857_06915 or NRG857_11240 or NRG857_01310 or NRG857_04245.
- Psicoselysine [extracellular space] <=> Psicoselysine [periplasm]. Psicoselysine transporter via diffusion (extracellular), encoded by NRG857_11240 or NRG857_06915 or NRG857_01310 or NRG857_04245.
- O-Phospho-L-serine [extracellular space] <=> O-Phospho-L-serine [periplasm]. Phospho-L-serine transport via diffusion (extracellular to periplasm), encoded by NRG857_01310 or NRG857_04245 or NRG857_06915 or NRG857_11240.
- Phenylpropanoate [extracellular space] <=> Phenylpropanoate [periplasm]. 3-phenylpropionate transport via diffusion (extracellular to periplasm), encoded by NRG857_01310 or NRG857_04245 or NRG857_06915 or NRG857_11240.
- Pyridoxamine [extracellular space] <=> Pyridoxamine [periplasm]. Pyridoxamine transport via diffusion (extracellular), encoded by NRG857_11240 or NRG857_04245 or NRG857_06915 or NRG857_01310.
- Pyridoxine [extracellular space] <=> Pyridoxine [periplasm]. Pyridoxine transport via diffusion (extracellular), encoded by NRG857_11240 or NRG857_04245 or NRG857_06915 or NRG857_01310.
- Pyridoxal [extracellular space] <=> Pyridoxal [periplasm]. Pyridoxal transport via diffusion (extracellular), encoded by NRG857_11240 or NRG857_04245 or NRG857_06915 or NRG857_01310.
- Putrescine [extracellular space] <=> Putrescine [periplasm]. Putrescine transport via diffusion (extracellular to periplasm), encoded by NRG857_01310 or NRG857_04245 or NRG857_06915 or NRG857_11240.
- Pyruvate [extracellular space] <=> Pyruvate [periplasm]. Pyruvate transport via diffusion (extracellular to periplasm), encoded by NRG857_01310 or NRG857_04245 or NRG857_06915 or NRG857_11240.
- Quinate [extracellular space] <=> Quinate [periplasm]. Quinate transport via diffusion (extracellular to periplasm), encoded by NRG857_11240 or NRG857_06915 or NRG857_01310 or NRG857_04245.
- Selenate [extracellular space] <=> Selenate [periplasm]. Selenate transport via diffusion (extracellular to periplasm), encoded by NRG857_06915 or NRG857_04245 or NRG857_11240 or NRG857_01310.
- Alpha-D-Ribose 5-phosphate [extracellular space] <=> Alpha-D-Ribose 5-phosphate [periplasm]. Ribose 5-phosphate transport via diffusion (extracellular to periplasm), encoded by NRG857_01310 or NRG857_04245 or NRG857_06915 or NRG857_11240.
- L-Serine [extracellular space] <=> L-Serine [periplasm]. L-serine transport via diffusion (extracellular to periplasm), encoded by NRG857_01310 or NRG857_04245 or NRG857_06915 or NRG857_11240.
- D-Ribose [extracellular space] <=> D-Ribose [periplasm]. Ribose transport via diffusion (extracellular to periplasm), encoded by NRG857_01310 or NRG857_04245 or NRG857_06915 or NRG857_11240.
- L-Rhamnose [extracellular space] <=> L-Rhamnose [periplasm]. L-rhamnose transport via diffusion (extracellular to periplasm), encoded by NRG857_11240 or NRG857_01310 or NRG857_04245 or NRG857_06915.
- Shikimate [extracellular space] <=> Shikimate [periplasm]. Shikimate transport via diffusion (extracellular to periplasm), encoded by NRG857_01310 or NRG857_04245 or NRG857_06915 or NRG857_11240.
- Selenite [extracellular space] <=> Selenite [periplasm]. Selenite transport via diffusion (extracellular to periplasm), encoded by NRG857_06915 or NRG857_04245 or NRG857_11240 or NRG857_01310.
- Succinate [extracellular space] <=> Succinate [periplasm]. Succinate transport via diffusion (extracellular to periplasm), encoded by NRG857_01310 or NRG857_04245 or NRG857_06915 or NRG857_11240.
- Sulfur dioxide [extracellular space] <=> Sulfur dioxide [periplasm]. SO2 transport via diffusion (extracellular to periplasm), encoded by NRG857_01310 or NRG857_04245 or NRG857_06915 or NRG857_11240.
- Sulfite [extracellular space] <=> Sulfite [periplasm]. Sulfite transport via diffusion (extracellular to periplasm), encoded by NRG857_01310 or NRG857_04245 or NRG857_06915 or NRG857_11240.
- Sulfate [extracellular space] <=> Sulfate [periplasm]. Sulfate transport via diffusion (extracellular to periplasm), encoded by NRG857_01310 or NRG857_04245 or NRG857_06915 or NRG857_11240.
- Sucrose [extracellular space] <=> Sucrose [periplasm]. Sucrose transport transport via diffusion (extracellular to periplasm), encoded by NRG857_01310 or NRG857_04245 or NRG857_06915 or NRG857_11240.
- Sulfoacetate [extracellular space] <=> Sulfoacetate [periplasm]. Sulfoaceate transport via diffusion (extracellular to periplasm), encoded by NRG857_06915 or NRG857_11240 or NRG857_01310 or NRG857_04245.
- Spermidine [extracellular space] <=> Spermidine [periplasm]. Spermidine transport via diffusion (extracellular to periplasm), encoded by NRG857_01310 or NRG857_04245 or NRG857_06915 or NRG857_11240.
- D-tartrate [extracellular space] <=> D-tartrate [periplasm]. D-tartrate transport via diffusion (extracellular to periplasm), encoded by NRG857_06915 or NRG857_11240 or NRG857_01310 or NRG857_04245.
- L-tartrate [extracellular space] <=> L-tartrate [periplasm]. Tartrate transport via diffusion (extracellular to periplasm), encoded by NRG857_01310 or NRG857_04245 or NRG857_06915 or NRG857_11240.
- Taurine [extracellular space] <=> Taurine [periplasm]. Taurine transport via diffusion (extracellular to periplasm), encoded by NRG857_01310 or NRG857_04245 or NRG857_06915 or NRG857_11240.
- Thiocyanate [extracellular space] <=> Thiocyanate [periplasm]. Thiocyanate transport via diffusion (extracellular to periplasm), encoded by NRG857_01310 or NRG857_04245 or NRG857_06915 or NRG857_11240.
- L-Threonine O-3-phosphate [extracellular space] <=> L-Threonine O-3-phosphate [periplasm]. Phospho-L-threonine transport via diffusion (extracellular to periplasm), encoded by NRG857_01310 or NRG857_04245 or NRG857_06915 or NRG857_11240.
- L-Threonine [extracellular space] <=> L-Threonine [periplasm]. L-threonine transport via diffusion (extracellular to periplasm), encoded by NRG857_01310 or NRG857_04245 or NRG857_06915 or NRG857_11240.
- Thymidine [extracellular space] <=> Thymidine [periplasm]. Thymidine transport via diffusion (extracellular to periplasm), encoded by NRG857_01310 or NRG857_04245 or NRG857_06915 or NRG857_11240.
- Thymine [extracellular space] <=> Thymine [periplasm]. Thymine transport via diffusion (extracellular to periplasm), encoded by NRG857_04245 or NRG857_06915 or NRG857_11240 or NRG857_01310.
- Thiamin [extracellular space] <=> Thiamin [periplasm]. Thiamine transport via diffusion (extracellular to periplasm), encoded by NRG857_01310 or NRG857_04245 or NRG857_06915 or NRG857_11240.
- Trimethylamine N-oxide [extracellular space] <=> Trimethylamine N-oxide [periplasm]. Trimethylamine N-oxide transport via diffusion (extracellular to periplasm), encoded by NRG857_01310 or NRG857_04245 or NRG857_06915 or NRG857_11240.
- Tetracycline [extracellular space] <=> Tetracycline [periplasm]. Tetracycline transport via diffusion (extracellular to periplasm), encoded by NRG857_06915 or NRG857_11240 or NRG857_04245 or NRG857_01310.
- Trimethylamine [extracellular space] <=> Trimethylamine [periplasm]. Trimethylamine transport via diffusion (extracellular to periplasm), encoded by NRG857_01310 or NRG857_04245 or NRG857_06915 or NRG857_11240.
- Tungstate [extracellular space] <=> Tungstate [periplasm]. Tungstate transport via diffusion (extracellular to periplasm), encoded by NRG857_11240 or NRG857_06915 or NRG857_01310 or NRG857_04245.
- Tyramine [extracellular space] <=> Tyramine [periplasm]. Tyramine transport via diffusion (extracellular to periplasm), encoded by NRG857_01310 or NRG857_04245 or NRG857_06915 or NRG857_11240.
- Phosphotyrosine [extracellular space] <=> Phosphotyrosine [periplasm]. Phopho-L-tyrosine transport via diffusion (extracellular to periplasm), encoded by NRG857_11240 or NRG857_01310 or NRG857_04245 or NRG857_06915.
- L-Tyrosine [extracellular space] <=> L-Tyrosine [periplasm]. L-tyrosine transport via diffusion (extracellular to periplasm), encoded by NRG857_01310 or NRG857_04245 or NRG857_06915 or NRG857_11240.
- UDP-N-acetyl-D-glucosamine [extracellular space] <=> UDP-N-acetyl-D-glucosamine [periplasm]. UDP-N-acetyl-D-glucosamine transport via diffusion (extracellular to periplasm), encoded by NRG857_01310 or NRG857_04245 or NRG857_06915 or NRG857_11240.
- Trehalose [extracellular space] <=> Trehalose [periplasm]. Trehalose transport via diffusion (extracellular to periplasm), encoded by NRG857_01310 or NRG857_04245 or NRG857_06915 or NRG857_11240.
- D-Sorbitol [extracellular space] <=> D-Sorbitol [periplasm]. D-sorbitol transport via diffusion (extracellular to periplasm), encoded by NRG857_01310 or NRG857_04245 or NRG857_06915 or NRG857_11240.
- L-Tryptophan [extracellular space] <=> L-Tryptophan [periplasm]. L-tryptophan transport via diffusion (extracellular to periplasm), encoded by NRG857_01310 or NRG857_04245 or NRG857_06915 or NRG857_11240.
- Thiosulfate [extracellular space] <=> Thiosulfate [periplasm]. Thiosulfate transport via diffusion (extracellular to periplasm), encoded by NRG857_01310 or NRG857_04245 or NRG857_06915 or NRG857_11240.
- UDP-N-acetyl-D-galactosamine [extracellular space] <=> UDP-N-acetyl-D-galactosamine [periplasm]. UDP-N-acetyl-D-galactosamine transport via diffusion (extracellular to periplasm), encoded by NRG857_01310 or NRG857_04245 or NRG857_06915 or NRG857_11240.
- UMP [extracellular space] <=> UMP [periplasm]. UMP transport via diffusion (extracellular to periplasm), encoded by NRG857_04245 or NRG857_06915 or NRG857_11240 or NRG857_01310.
- UDPgalactose [extracellular space] <=> UDPgalactose [periplasm]. UDPgalactose transport via diffusion (extracellular to periplasm), encoded by NRG857_01310 or NRG857_04245 or NRG857_06915 or NRG857_11240.
- UDP-D-glucuronate [extracellular space] <=> UDP-D-glucuronate [periplasm]. UDP-D-glucuronate transport via diffusion (extracellular to periplasm), encoded by NRG857_01310 or NRG857_04245 or NRG857_06915 or NRG857_11240.
- UDPglucose [extracellular space] <=> UDPglucose [periplasm]. UDPglucose transport via diffusion (extracellular to periplasm), encoded by NRG857_01310 or NRG857_04245 or NRG857_06915 or NRG857_11240.
- Uracil [extracellular space] <=> Uracil [periplasm]. Uracil transport via diffusion (extracellular to periplasm), encoded by NRG857_01310 or NRG857_04245 or NRG857_06915 or NRG857_11240.
- Zinc [extracellular space] <=> Zinc [periplasm]. Zinc (Zn+2) transport via diffusion (extracellular to periplasm), encoded by NRG857_01310 or NRG857_04245 or NRG857_06915 or NRG857_11240.
- Urea [extracellular space] <=> Urea [periplasm]. Urea transport via diffusion (extracellular to periplasm), encoded by NRG857_01310 or NRG857_04245 or NRG857_06915 or NRG857_11240.
- L-Valine [extracellular space] <=> L-Valine [periplasm]. L-valine transport via diffusion (extracellular to periplasm), encoded by NRG857_01310 or NRG857_04245 or NRG857_06915 or NRG857_11240.
- Xanthine [extracellular space] <=> Xanthine [periplasm]. Xanthine transport via diffusion (extracellular to periplasm), encoded by NRG857_01310 or NRG857_04245 or NRG857_06915 or NRG857_11240.
- Xanthosine 5'-phosphate [extracellular space] <=> Xanthosine 5'-phosphate [periplasm]. XMP transport via diffusion (extracellular to periplasm), encoded by NRG857_01310 or NRG857_04245 or NRG857_06915 or NRG857_11240.
- Xanthosine [extracellular space] <=> Xanthosine [periplasm]. Xanthosine transport via diffusion (extracellular to periplasm), encoded by NRG857_01310 or NRG857_04245 or NRG857_06915 or NRG857_11240.
- L-Xylulose [extracellular space] <=> L-Xylulose [periplasm]. L-xylulose transport via diffusion (extracellular to periplasm), encoded by NRG857_01310 or NRG857_04245 or NRG857_06915 or NRG857_11240.
- D-Xylose [extracellular space] <=> D-Xylose [periplasm]. D-xylose transport via diffusion (extracellular to periplasm), encoded by NRG857_01310 or NRG857_04245 or NRG857_06915 or NRG857_11240.
- D Arabinose [extracellular space] <=> D Arabinose [periplasm]. D-arabinose transport via diffusion (extracellular to periplasm), encoded by NRG857_01310 or NRG857_04245 or NRG857_06915 or NRG857_11240.